Pathway figure: Schematic diagram generated by IPA of the death receptor signaling pathway with which the DEPs with |FC| ≥ 1
Paper: Strophanthidin Induces Apoptosis of Human Lung Adenocarcinoma Cells by Promoting TRAIL-DR5 Signaling. Xiao Tian, et al. Molecules. 2024 Feb;29(4). PMC10892344, F6
Text mining of the figure suggests these Homo sapiens genes: ACIN1, FADD, LMNA, BANF1

Caption: Schematic diagram generated by IPA of the death receptor signaling pathway with which the DEPs with |FC| ≥ 1.3 identified in A549 cells exposed to 1.0 μM of SPTD are highly associated with. The red color represents a protein (or complex) that is upregulated, green represents downregulation and the fold-change value is noted below the gene name
